PIGP
Organism: Homo sapiens
Identifier: P57054
Protein name: Phosphatidylinositol N-acetylglucosaminyltransferase subunit P

Regulation collected from pathway and interaction resources:
- AR (Androgen receptor) regulates transcription of PIGP [HTRIdb; PMID 20610535]
- Binding partners, no direction known: PIGA [BioGRID, HINT, IntAct; PMID 10944123, 33961781]

Intercellular roles and location: intracellular, transmembrane